Relations of Homo sapiens DDIT3 in Comparative Toxicogenomics Database, through Pathway Commons
Pathway Commons computed the links between genes from records about chemicals. Many just mean that two genes share a chemical or a treatment in the cited papers.

DDIT3 changes the state of BID [PMID 21067863]; CASP3 [PMID 21067863, 24612139, 27323860, 30482226, 34214594, 34999051]; CASP9 [PMID 21067863, 24612139, 27323860]; CYCS [PMID 21067863]; EIF2S1 [PMID 25568320]; MAP1LC3B [PMID 37741534]; PARP1 [PMID 21067863, 24612139, 26203587, 29981725, 31699976, 37741534]; PTK2 [PMID 25568320, 29981725]; SMAD2 [PMID 38282657]; SMAD3 [PMID 38282657].
DDIT3 controls expression of ACTA2 [PMID 38282657]; ATF3 [PMID 38282657]; BCL2 [PMID 20686688, 29981725]; BCL2L11 [PMID 12637528, 12913110, 14981546, 15824087, 16266983, 16373335 and 9 more]; CCL20 [PMID 21220698]; CDKN1A [PMID 16205645]; CELF2 [PMID 38282657]; CPEB4 [PMID 38282657]; CXCL8 [PMID 21220698]; DIABLO [PMID 31699976]; EDEM3 [PMID 38282657]; FN1 [PMID 38282657]; LAMA1 [PMID 38282657]; MAP1LC3B [PMID 30025493]; MIR377 [PMID 38282657]; MIR379 [PMID 38282657]; MIR494 [PMID 38282657]; MIR495 [PMID 38282657]; NFE2L2 [PMID 25568320]; TNFRSF10B [PMID 18172319, 19939880, 21292685, 21726997, 24612139, 25531448 and 5 more].
DDIT3 has its expression controlled by ATF3 [PMID 26917416]; ATF4 [PMID 10958673, 21601561, 22802018, 27323860, 30025493, 32506763]; ATF5 [PMID 20654631]; ATF6 [PMID 10958673, 22802018, 27323860, 27358234]; ATG7 [PMID 20593179]; CAT [PMID 21703327, 25341683]; CYP2D6 [PMID 36083301]; DNAJC3 [PMID 31966674]; DNM1L [PMID 37748667]; EIF2AK3 [PMID 21703327, 24802810, 27323860, 27358234, 31891755, 35033536]; EIF2S1 [PMID 11691921, 21703327, 28986289]; ERN1 [PMID 22543052, 27323860]; ETFA [PMID 24394546]; EZR [PMID 27137931]; FBXO6 [PMID 25374377]; FGF21 [PMID 29289645]; GPER1 [PMID 19153601]; HSPA5 [PMID 16204082, 33241020]; INS [PMID 28628672]; KRAS [PMID 27222248]; LEP [PMID 36907275]; MAP4K4 [PMID 24865413]; MAPK1 [PMID 28988120]; MAPK3 [PMID 28988120]; MGAT5 [PMID 17031849].
DDIT3 has its expression controlled by MIR26A1 [PMID 30402207]; MIR384 [PMID 26864693]; MIR590 [PMID 33677747]; MT2A [PMID 23664956, 24680926]; MYC [PMID 15021909, 18483244, 30266318]; NFE2L2 [PMID 25568320, 33261869]; NFKB1 [PMID 17912235]; NOG [PMID 27188386]; NR4A1 [PMID 24515801]; NUPR1 [PMID 16616335]; NUS1 [PMID 33812996]; PIK3CA [PMID 20453058]; PKM [PMID 21321189]; PPARA [PMID 19710929]; PRKCD [PMID 17171638]; RELA [PMID 11360202, 27323860]; SESN2 [PMID 32407927]; SIRT7 [PMID 24210820, 34272796]; SLC38A2 [PMID 22215663]; SQSTM1 [PMID 34678407]; SREBF2 [PMID 33677747]; TGFB1 [PMID 38282657]; TNFRSF10B [PMID 30817944]; TNFSF10 [PMID 24612139, 26203587, 30817944]; TP63 [PMID 20959455].
DDIT3 has its expression controlled by TRAP1 [PMID 33465424]; TRPV1 [PMID 17332266, 36847817]; TXN [PMID 24140863, 32203791]; UBE2I [PMID 33677747]; UCA1 [PMID 29248574]; XBP1 [PMID 24053669].
DDIT3 has its state changed by ACE [PMID 14738173, 17709599]; ADRB2 [PMID 17369603, 17709599]; ANXA1 [PMID 17709599, 21777521]; AQP7 [PMID 11972053, 32406909]; AQP9 [PMID 11972053, 19341753, 32406909]; AS3MT [PMID 28537708, 32406909]; CAT [PMID 10899936, 17709599]; CTSL [PMID 23968587, 32406909]; DUSP1 [PMID 17709599, 21911040]; EGF [PMID 17709599, 17805209]; FGF20 [PMID 12360478, 17709599]; GSTM2 [PMID 10905636, 17709599]; GSTM3 [PMID 10905636, 17709599]; GSTO1 [PMID 16930657, 32406909]; HIF1A [PMID 17709599, 20042640]; HMOX1 [PMID 17709599, 19428335, 22155307]; HPGD [PMID 17709599, 19584167]; IL10 [PMID 7582491, 12548226, 17709599]; IL1A [PMID 8218930, 15167967, 17709599, 21513769]; IL1B [PMID 1515551, 7582491, 9266823, 11229466, 11854442, 12512699 and 25 more]; NOS2 [PMID 17709599, 21147091]; PDGFA [PMID 17709599, 19201774]; PLD1 [PMID 17640750, 17709599]; PLD2 [PMID 17640750, 17709599]; PNP [PMID 12928150, 19248796, 32406909].
DDIT3 has its state changed by PTGES [PMID 17369862, 17709599, 19428335, 20042640]; PTGES2 [PMID 17709599]; PTGS1 [PMID 10231640, 10718109, 14508638, 16894348, 17084486, 17709599 and 1 more]; PTGS2 [PMID 7575673, 8621535, 8662662, 9266823, 9705326, 10231640 and 54 more]; SIRT1 [PMID 17709599, 20844277, 23257246]; SLC31A1 [PMID 20959455, 25594011]; SLCO1B1 [PMID 16479312, 32406909]; SOD2 [PMID 14514642, 17709599]; TNF [PMID 1515551, 1993070, 9576062, 12743569, 15489888, 16492401 and 9 more]; VEGFA [PMID 17709599, 21681689].
DDIT3 is affected by (+)-Tetrandrine [PMID 26822499]; (-)-anisomycin [PMID 18241849]; (-)-citrinin [PMID 21844328]; (-)-demecolcine [PMID 23649840]; (-)-epigallocatechin 3-gallate [PMID 12628509, 16084531, 16463383, 22079256]; (-)-gambogic acid [PMID 24291039, 24373880]; (-)-quinic acid [PMID 21751221]; (R,R,R)-alpha-tocopherol [PMID 20686688]; (R,S)-Scoulerine [PMID 32590070]; (S)-colchicine [PMID 27358234]; (Z)-3-butylidenephthalide [PMID 23770345]; 1-chloro-2,4-dinitrobenzene [PMID 17171638]; 1-methyl-4-phenyl-1,2,3,6-tetrahydropyridine; 1-naphthyl isothiocyanate [PMID 27344345]; 1-nitropyrene [PMID 19041380]; 14-Deoxy-11,12-didehydroandrographolide [PMID 22101062]; 15-acetyldeoxynivalenol [PMID 23792671]; 17beta-estradiol [PMID 17522070, 19153601, 20106945, 23373633]; 2,2',4,4',5,5'-hexachlorobiphenyl [PMID 27589886]; 2,2',4,4'-Tetrabromodiphenyl ether [PMID 19095052, 22543052, 25639565, 30029115, 30530147, 31173147]; 2,3,7,8-tetrachlorodibenzodioxine [PMID 29704546]; 2,3-dimethoxynaphthalene-1,4-dione [PMID 21703327]; 2,4,6-trinitrotoluene [PMID 11409192]; 2,4-dichlorophenol [PMID 25160872, 27853103]; 2,4-dinitrotoluene [PMID 11409192, 16705839].
DDIT3 is affected by 2,6-dinitrotoluene [PMID 16705839]; 2-(2-amino-3-methoxyphenyl)chromen-4-one [PMID 16463383, 24930757]; 2-deoxy-D-glucose [PMID 20593179]; 2-hydroxylinoleic acid [PMID 32397857]; 2-palmitoylglycerol [PMID 37199045]; 2-tert-butylhydroquinone [PMID 25341683, 35724838]; 3,3',5,5'-tetrabromobisphenol A [PMID 25172293, 33476716]; 3,3'-diindolylmethane [PMID 22290291]; 3-chloropropane-1,2-diol [PMID 33651226]; 3-isobutyl-1-methyl-7H-xanthine [PMID 28628672]; 3-methyladenine [PMID 28245985]; 4,4'-diisothiocyano-trans-stilbene-2,2'-disulfonic acid [PMID 29421517]; 4,4'-sulfonyldiphenol [PMID 28628672]; 4-(4-Hydroxyphenyl)-2-butanol; 4-hydroxyphenyl retinamide [PMID 15958647, 16671099, 16972258, 17273769, 17353921]; 4-phenylbutyric acid [PMID 24053669, 24865413, 25295624, 27470132, 27613715, 27634458 and 16 more]; 5-(N,N-hexamethylene)amiloride [PMID 19302589]; 5-aza-2'-deoxycytidine [PMID 23300844]; 5-chloro-7-iodoquinolin-8-ol [PMID 36396104]; 5-fluorouracil [PMID 17355264, 29879413, 32535746]; 7,9-dihydro-1H-purine-2,6,8(3H)-trione [PMID 21703327]; AM-251 [PMID 16500647]; Alisol B [PMID 20197400]; Aloe emodin [PMID 22210228]; Ammothamnine [PMID 33241020].
DDIT3 is affected by Archazolid B [PMID 25218289]; Arsenic [PMID 11032763, 27838757, 29248574, 32818499, 33068983, 33736254]; Arsenic Trioxide [PMID 11678611, 12749819, 12883267, 15493360, 18172319, 20458559 and 15 more]; Auriculasin [PMID 30817944]; Aurin [PMID 25477506]; BAPTA [PMID 28181380]; Bardoxolone methyl [PMID 35724838, 36587836]; Benzo[ghi]perylene [PMID 35182551]; Butylparaben [PMID 29319206]; CH-223191 [PMID 28655636, 29704546, 36646296]; Calcimycin [PMID 11145585, 11360202, 19139269, 19428936, 27064126]; Chitosamine [PMID 16380481, 30602124, 33812996]; Copper [PMID 20971185, 24690739, 30911355]; D-cycloserine [PMID 24264887]; D-mannopyranose [PMID 20593179]; D-penicillamine [PMID 19722195, 22843330]; DDE [PMID 27589886]; Delta(9)-tetrahydrocannabinol [PMID 16616335, 21542829, 26504004, 29691375, 31054322]; Didecyldimethylammonium [PMID 32763356]; Dithiothreitol [PMID 17332266, 23123503, 27226639]; EUK-134 [PMID 34808100]; Evodiamine [PMID 34808100]; FREE Fe [PMID 20368581]; Galactose [PMID 23036742, 29427785, 34673010]; Glucosamine [PMID 16380481, 30602124, 33812996].
DDIT3 is affected by Glucose [PMID 29427785]; Glyphosate [PMID 31295307, 34906888, 36584959]; Gold [PMID 28433809]; Honokiol [PMID 34973135]; Ilimaquinone [PMID 24930757]; Iron [PMID 20368581]; L-BMAA [PMID 27748814, 28634653, 29098664]; LY294002 [PMID 17171638]; Lactic Acid [PMID 30851411]; Licochalcone B [PMID 33647349, 35948134]; Manganese [PMID 21477646]; Monobutylphthalate [PMID 38048874]; N(alpha)-methyl-L-tryptophan [PMID 31054353]; N-acetyl-L-cysteine [PMID 16084531, 17171638, 18384088, 19722195, 21145380, 21266191 and 27 more]; N-benzyloxycarbonyl-L-leucyl-L-leucyl-L-leucinal [PMID 17912641, 19135031, 19139269, 23684743, 25566086, 27638906]; N-methyl-4-phenylpyridinium [PMID 12111836, 12710931, 14649730, 16026605, 17631803, 19135031 and 7 more]; N-methylnicotinate [PMID 29959986]; NORCANTHARIDIN [PMID 34272796]; NS-398 [PMID 17709599]; Nicotine [PMID 11592233]; Niflumic acid [PMID 21067863]; Nodularin [PMID 27061667]; Nonidet P-40 [PMID 26552463]; Norbinaltorphimine [PMID 27323860]; Omeprazole [PMID 27358234].
DDIT3 is affected by Pachymic acid [PMID 35524978]; Pendulone [PMID 35288263]; Polystyrenes [PMID 25102311]; Ptaquiloside [PMID 22143989]; Resveratrol [PMID 17049495, 17914584, 20198347, 22898769, 24224909, 24264887 and 4 more]; Rosiglitazone [PMID 25596134, 29910772]; S-(1,2-dichlorovinyl)-L-cysteine [PMID 33725128, 36576512]; S-butyl-DL-homocysteine (S,R)-sulfoximine [PMID 17171638, 25341683]; SB 203580 [PMID 17341418, 26253462]; SB-202190 [PMID 24930757]; SB-239063 [PMID 33309543]; SR 144528 [PMID 31054322]; Salinomycin [PMID 22215106, 35914560]; Silver [PMID 26014281, 28959546]; Sodium iodate [PMID 24053669]; T-2 toxin [PMID 26141394, 29454614, 29893033, 31299295, 34637808, 34673134]; Tanshinone I [PMID 26203587]; Terfenadine [PMID 32870474]; Trolox [PMID 26513129]; U0126 [PMID 16463383, 17341418]; Verapamil [PMID 24373880]; Vincristine [PMID 23649840]; XAV939 [PMID 37748667]; Zinc deficiency [PMID 18593933]; [6]-Shogaol [PMID 18384088].
DDIT3 is affected by acetaldehyde [PMID 12612910]; acetylsalicylic acid [PMID 12800193, 14976132]; aconitic acid [PMID 38282657]; acrolein [PMID 18951912, 21703327, 28119953, 29414845]; acrylamide [PMID 19013231, 27634458, 32763439]; acrylonitrile [PMID 33132245]; afimoxifene [PMID 19153601]; aflatoxin B1 [PMID 19770486, 27153756, 33354967]; all-trans-retinal [PMID 25331497]; all-trans-retinoic acid [PMID 16322758, 17031849, 19960509, 21427059, 24977338, 33167477]; allopurinol [PMID 12730611, 32535746]; amiodarone [PMID 19774075, 21292685, 25295624, 32651653, 34259586, 36586010]; amosite asbestos [PMID 23885834]; amphotericin B [PMID 28534445]; anandamide [PMID 21949157, 26513129, 29441458]; andrographolide [PMID 35724838]; anthra[1,9-cd]pyrazol-6(2H)-one [PMID 17049495, 17341418, 19139269, 24612139, 26203587, 28988120]; antimycin A [PMID 19304788, 33512557]; aristolochic acid A [PMID 22445861, 33212167]; arsenite(3-) [PMID 14604972, 18077580, 18226606, 20589738, 22215663, 22425709 and 7 more]; artenimol [PMID 21547369]; atazanavir sulfate [PMID 32152650]; atrazine [PMID 11678611]; avermectin [PMID 33381906]; azathioprine [PMID 22623647].
DDIT3 is affected by azoxystrobin [PMID 33512557]; benomyl [PMID 27784618]; benzo[a]pyrene [PMID 24356939]; benzo[a]pyrene diol epoxide I [PMID 20382639, 28593498, 30385349]; bepridil [PMID 21292685]; beta-cyclodextrin [PMID 33677747]; betulinic acid [PMID 30482226]; bilirubin IXalpha [PMID 20196124, 27578021]; biphenyl-4-amine [PMID 24857880]; bis(2-chloroethyl) sulfide [PMID 18955075, 25102026, 33491125]; bisphenol A [PMID 12233820, 12732195, 16713995, 20170705, 20807545, 21786754 and 21 more]; bongkrekic acid [PMID 29427785]; boric acid [PMID 27587023]; borrelidin [PMID 21678129]; bortezomib [PMID 15509775, 16024631, 16357177, 17659339, 17709599, 17898295 and 5 more]; brefeldin A [PMID 19428936, 20493918, 20626587, 24865413, 27358234]; bromoacetate [PMID 19753638]; bufalin [PMID 27444971]; butanal [PMID 26079696]; butyric acid [PMID 26784903]; cadmium atom [PMID 15010501, 19442655, 20600546, 21120746, 21694771, 23339468 and 8 more]; cadmium dichloride [PMID 11171528, 11678604, 11958953, 17464326, 18086661, 19013231 and 14 more]; calcitriol [PMID 16322758, 35914560]; calcium carbonate [PMID 24412303]; camptothecin [PMID 30266318, 30581319].
DDIT3 is affected by cannabidiol [PMID 21542829, 26504004, 29441458, 31699976, 32033040, 33244087]; cantharidin [PMID 27113412, 35398186]; capsaicin [PMID 18533110, 19139269, 19285962, 19331147, 19699254, 19939880 and 4 more]; captan [PMID 32870474]; carbamazepine [PMID 24752500, 25979313]; carbaryl [PMID 11226373]; carboxy-PTIO [PMID 21703327, 30482226]; celastrol [PMID 17010675]; celecoxib [PMID 16463383, 18485224, 20104024, 21567098]; chelator [PMID 30911355]; chenodeoxycholic acid [PMID 32152650]; chloroacetaldehyde [PMID 25596134]; chloropicrin [PMID 22516760, 26352163]; chloroquine [PMID 30482226, 35588787]; chromium atom [PMID 11032763]; chrysazin [PMID 21126053]; chrysophanol [PMID 30300626]; cibenzoline [PMID 21292685]; cidofovir anhydrous [PMID 25596134]; ciglitazone [PMID 21067863]; cinnamaldehyde [PMID 19000754]; cisplatin [PMID 11592233, 17355264, 18172885, 19561079, 20959455, 21616140 and 8 more]; clodronic acid [PMID 25596134]; cobalt dichloride [PMID 19376846, 23978538, 24386269]; copper(II) chloride [PMID 17211630].
DDIT3 is affected by copper(II) oxide [PMID 32285662]; copper(II) sulfate [PMID 19549813]; crocidolite asbestos [PMID 11360202, 18687144, 25351596, 25757056]; crotonaldehyde [PMID 20471460]; curcumin [PMID 16613838, 17171638, 18200517, 18719366, 21793155, 27996348 and 1 more]; cyanocob(III)alamin [PMID 37263574]; cycloheximide [PMID 31276663]; cyclophosphamide [PMID 24356939]; cyclosporin A [PMID 19159671, 19770486, 20106945, 21632981, 22147139, 23958496 and 12 more]; cylindrospermopsin [PMID 23726867]; deguelin [PMID 33512557]; deltamethrin [PMID 21555338, 25359175, 30247739, 31841155, 35741090]; demethoxycurcumin [PMID 26264395]; deoxycholic acid [PMID 32152650]; deoxynivalenol [PMID 22846391, 30169763]; desferrioxamine B [PMID 23764342]; dexamethasone [PMID 22733784, 25047013, 28628672]; diclofenac [PMID 15131590, 18172885, 20668000, 24752500, 27313093, 27358234]; dicrotophos [PMID 28302478]; dieldrin [PMID 28844784, 31068361]; diethyl maleate [PMID 33545341, 35724838]; diethylstilbestrol [PMID 15766595, 19013231]; dihydrocapsaicin [PMID 19139269]; dihydroxyacetone [PMID 32506039]; dimethylarsinic acid [PMID 23221991].
DDIT3 is affected by dimethylarsinous acid [PMID 16507463, 22425709, 23487506]; dinophysistoxin 1 [PMID 28939011]; dioxygen [PMID 14604972, 21337367, 22226148, 24680926, 25351418, 25450231 and 1 more]; disodium selenite [PMID 16705456, 24383545, 28161410, 34520753]; disulfiram [PMID 24690739]; diuron [PMID 35967413]; dorsomorphin [PMID 27188386, 35524978]; doxorubicin [PMID 16298333, 17912235, 29803840, 30261314, 30482226, 30581319 and 1 more]; echinacoside [PMID 27432061]; efavirenz [PMID 28940366]; entinostat [PMID 32870474]; erlotinib hydrochloride [PMID 24768708]; etacrynic acid [PMID 17171638, 25817893, 35724838]; ethanol [PMID 23544086, 24224909, 27983966, 28119953, 29432896]; ethyl methanesulfonate [PMID 23649840]; ethylene glycol bis(2-aminoethyl)tetraacetic acid [PMID 21292685]; exendin-4 [PMID 30253173]; fangchinoline [PMID 28754437]; fenofibrate [PMID 25596134]; fenpyroximate [PMID 33512557]; fisetin [PMID 28181380]; flame retardant [PMID 26808241]; flavokawain B [PMID 30025493]; folic acid [PMID 24657277, 30581319, 37263574]; formaldehyde [PMID 23649840, 24140967, 27664576].
DDIT3 is affected by fumonisin B1 [PMID 31891755]; furazolidone [PMID 27996348]; gedunin [PMID 17010675]; genistein [PMID 18847459, 20884965, 21782745, 22228119, 26865667]; geraniol [PMID 27683099, 30141137]; ginsenoside Rg1 [PMID 30918470]; glafenine [PMID 24136188]; glutathione [PMID 17171638, 24515801]; glycine [PMID 27064126]; glycochenodeoxycholic acid [PMID 32152650]; glycocholic acid [PMID 32152650]; glycodeoxycholic acid [PMID 32152650]; helenalin [PMID 23123298]; hesperetin [PMID 37487865]; hexachlorophene [PMID 32870474]; hexadecanoic acid [PMID 30738135, 32369900, 33736254, 34979142, 36030031]; homocysteine [PMID 27064126]; hydrogen peroxide [PMID 12414654, 20044591, 21703327, 21751221, 32578922]; hydroquinone [PMID 23416264, 24053669, 31256213, 32334435, 36646296, 37148176]; ifosfamide [PMID 25596134]; imidazopyrazole [PMID 30388846]; indinavir [PMID 32535746]; indometacin [PMID 15131590, 16184411, 17341418, 18799549, 27358234, 28628672 and 1 more]; iprodione [PMID 16696176]; iron(III) citrate [PMID 29959986].
DDIT3 is affected by isoniazide [PMID 30008028]; ivermectin [PMID 28942281, 30738135]; ketamine [PMID 36907275]; ketoconazole [PMID 36621641]; lactacystin [PMID 19135031]; lamivudine [PMID 15784690]; lead nitrate [PMID 14971657]; leflunomide [PMID 24136188, 28988120, 29427785]; licoricidin [PMID 37013980]; linsidomine [PMID 18086661, 21703327]; lipopolysaccharide [PMID 21355878, 28245985, 30918470, 31654708, 33677747]; lomustine [PMID 27358234]; lucanthone [PMID 21148553]; luteolin [PMID 32407927]; manganese(II) chloride [PMID 23764342, 23934647, 23948121, 25732873]; menadione [PMID 12414654, 19819344]; mercury dibromide [PMID 27188386]; metformin [PMID 36764371]; methamphetamine [PMID 15644446, 19564919, 27323860, 28070110, 28619521, 29802913 and 2 more]; methapyrilene [PMID 15120968, 17450226, 28935588, 30467583]; methotrexate [PMID 24657277]; methyl methanesulfonate [PMID 10542372, 11319142, 11360202, 23649840, 26011545, 30581319]; methylisothiazolinone [PMID 31629900]; methylmercury chloride [PMID 28001369, 30769081, 31330229, 32870474]; methyltestosterone [PMID 27344345].
DDIT3 is affected by metyrapone [PMID 19819344]; microcystin-LR [PMID 18214937]; mono(2-ethylhexyl) phthalate [PMID 22321834, 38048874]; morusin; motexafin gadolinium [PMID 16357179]; myriocin [PMID 24264887, 31891755]; naltrexone [PMID 27323860]; naphthoquinone [PMID 23811387]; nefazodone [PMID 24136188, 27613715, 32152650]; nelfinavir [PMID 22935518]; nickel atom [PMID 23195993]; niclosamide [PMID 26917416, 36318118]; nilotinib [PMID 23883479]; nimesulide [PMID 24136188]; nitroprusside [PMID 30482226]; nobiletin [PMID 23321314]; nonivamide [PMID 17332266, 21343315, 21949157]; ochratoxin A [PMID 12700408, 24356939, 30008028, 30559759, 30763683, 33465424 and 2 more]; okadaic acid [PMID 28939011]; olaparib [PMID 25531448]; oleanolic acid [PMID 33465424]; oleic acid [PMID 32369900]; orlistat [PMID 17283163]; ouabain [PMID 31436044]; oxidopamine [PMID 12486162, 32870474].
DDIT3 is affected by ozone [PMID 35430440]; p-Coumaric acid [PMID 29879413]; p-chloromercuribenzoic acid [PMID 26272509, 27188386]; p-coumaric acid [PMID 29879413]; paclitaxel [PMID 34272796]; paracetamol [PMID 11264010, 12540782, 12883083, 12958197, 17202762, 17522070 and 8 more]; paraquat [PMID 19735704, 20883675, 22245251, 22678742, 23613995, 27442881 and 5 more]; parthenolide [PMID 11360202]; patulin [PMID 21844328, 25577197]; perfluorodecanoic acid [PMID 23567314]; perfluorododecanoic acid [PMID 23567314]; perfluorononanoic acid [PMID 23567314, 32588087]; perfluorooctane-1-sulfonic acid [PMID 36864359]; perfluorooctanoic acid [PMID 19162173, 19407336, 27589886, 32578922, 34765786, 35123991 and 2 more]; perhexiline [PMID 36083301]; permethrin [PMID 30738135]; phenethyl isothiocyanate [PMID 26678675]; phenobarbital [PMID 19159669]; phenylmercury acetate [PMID 26272509, 27188386]; picoxystrobin [PMID 33512557]; pinostrobin [PMID 37777166]; pirinixic acid [PMID 19710929]; piroxicam [PMID 21858171]; platycodin D [PMID 22784044]; plumbagin [PMID 31276663].
DDIT3 is affected by poly(ethylene imine) [PMID 28433809]; potassium bromate [PMID 30008028]; potassium chromate [PMID 22079256]; potassium iodide [PMID 24231001]; progesterone [PMID 18037150, 21525004]; prostaglandin E2 [PMID 17709599]; prothioconazole [PMID 35048155]; psoralen [PMID 31364909]; pterostilbene [PMID 22450950, 25341683]; pyrazinecarboxamide [PMID 28063906]; pyrimidifen [PMID 33512557]; pyrrolidine dithiocarbamate [PMID 16972258]; quartz [PMID 27917503]; quercetin [PMID 19017364, 19428936, 20803121, 21632981, 22431435, 24368982 and 1 more]; raspberry ketone; resorcinol [PMID 22623647]; riboflavin [PMID 16109485]; rifampicin [PMID 27470132, 32535746]; rigosertib [PMID 22351695]; rimonabant [PMID 31054322]; rotenone [PMID 12486162, 19233273, 19304788, 22016648, 23186747, 25428620 and 15 more]; rottlerin [PMID 17171638, 22410117]; salubrinal [PMID 19735704, 20686688, 21809093, 23690448, 23958496, 25950987 and 3 more]; sertraline [PMID 24865413]; sibutramine [PMID 27838152].
DDIT3 is affected by silicon dioxide [PMID 23806026, 25351596, 25895662]; silver molecular entity [PMID 29306025, 29703973]; sirolimus [PMID 22215663, 25307878]; sodium arsenate [PMID 12727804]; sodium arsenite [PMID 10542372, 10910055, 11145585, 11319142, 11353140, 12016162 and 18 more]; sodium dodecyl sulfate [PMID 31734321]; sodium fluoride [PMID 18696052, 19013231, 23707774, 24231001]; sorafenib [PMID 17548474, 21601561]; staurosporine [PMID 32870474]; sulforaphane [PMID 22922937, 35724838, 36670177]; sulindac [PMID 12628509, 24136188]; sunitinib [PMID 31533062]; tacrine [PMID 27358234]; tamoxifen [PMID 15604281]; tebufenpyrad [PMID 33512557]; tert-butyl hydroperoxide [PMID 12414654, 22659508, 24394546]; thalidomide [PMID 20525221]; thapsigargin [PMID 15131590, 16298333, 16330322, 16338971, 17283163, 17332266 and 47 more]; thifluzamide [PMID 33512557]; thiostrepton [PMID 22321511]; thymoquinone [PMID 29981725]; triacetin [PMID 21703327]; tributylstannane [PMID 23743301]; triclosan [PMID 34681664]; trimethylamine N-oxide [PMID 25568320].
DDIT3 is affected by troglitazone [PMID 16597547, 19140230, 19631733, 32535746]; trovafloxacin [PMID 24136188, 35537566]; tungsten molecular entity [PMID 28666766]; tunicamycin [PMID 10542372, 14604972, 16330322, 16357177, 17003819, 17127020 and 53 more]; uranium atom [PMID 14971665]; urethane [PMID 28818685]; ursolic acid [PMID 24802810, 36587836]; usnic acid [PMID 25870318]; valproic acid [PMID 17292431, 19136453, 21427059, 23527032, 25979313, 28001369 and 2 more]; vanillic acid [PMID 36764371]; withaferin A [PMID 21266191]; wortmannin [PMID 17171638]; zidovudine [PMID 15784690]; zinc acetate [PMID 16357179]; zinc pyrithione [PMID 21424779]; ziram [PMID 32870474]; zoledronic acid [PMID 35587103].
DDIT3 is in a complex with ADRM1; CXCL8; G3BP1; KDM4E; LCN2; SP1; TP63.